microRNA: hsa-miR-5193
Species: Homo sapiens
Database: miRTarBase
Content: experimentally tested microRNA to target interactions; genes are those of the organism named

Repressed targets with strong evidence (1):
- DUOX2 (dual oxidase 2): Immunohistochemistry (IHC), Western blotting (site UGACAUUUGGACGUGGAGGG); PMID 33748270

Weak evidence from HITS-CLIP, PMID 19536157 (52):
- ADAMTS1 (ADAM metallopeptidase with thrombospondin type 1 motif 1)
- AMZ1 (archaelysin family metallopeptidase 1)
- ASB7 (ankyrin repeat and SOCS box containing 7)
- BKGD (beta-keto-L-gulonate decarboxylase)
- BTBD9 (BTB domain containing 9)
- CABP4 (calcium binding protein 4)
- CAPN6 (calpain 6)
- CLIC5 (CLIC family member 5)
- CRTC1 (CREB regulated transcription coactivator 1)
- DPYSL5 (dihydropyrimidinase like 5)
- EDN2 (endothelin 2)
- EGLN2 (egl-9 family hypoxia inducible factor 2)
- FAM174C (family with sequence similarity 174 member C)
- FLYWCH2 (FLYWCH family member 2)
- GMPR (guanosine monophosphate reductase)
- GRM1 (glutamate metabotropic receptor 1)
- HACD4 (3-hydroxyacyl-CoA dehydratase 4)
- HIVEP3 (HIVEP zinc finger 3)
- HLCS (holocarboxylase synthetase)
- HMGCLL1 (3-hydroxy-3-methylglutaryl-CoA lyase like 1)
- HRNR (hornerin)
- KIFC3 (kinesin family member C3)
- KLF2 (KLF transcription factor 2)
- KLHL11 (kelch like family member 11)
- LIF (LIF interleukin 6 family cytokine)
- LINGO2 (leucine rich repeat and Ig domain containing 2)
- MCL1 (MCL1 apoptosis regulator, BCL2 family member)
- MED7 (mediator complex subunit 7)
- NAT14 (N-acetyltransferase 14 (putative))
- NECAB3 (N-terminal EF-hand calcium binding protein 3)
- NUDT5 (nudix hydrolase 5)
- PCDH17 (protocadherin 17)
- PDE4DIP (phosphodiesterase 4D interacting protein)
- PIGG (phosphatidylinositol glycan anchor biosynthesis class G (EMM blood group))
- PIGQ (phosphatidylinositol glycan anchor biosynthesis class Q)
- PPP1R3E (protein phosphatase 1 regulatory subunit 3E)
- PXDN (peroxidasin)
- RAB21 (RAB21, member RAS oncogene family)
- RNF187 (ring finger protein 187)
- SACK1F (scaffolding CK1 anchoring protein F)
- SAPCD2 (suppressor APC domain containing 2)
- SEC14L6 (SEC14 like lipid binding 6)
- SHB (SH2 domain containing adaptor protein B)
- SPA17 (sperm autoantigenic protein 17)
- SRD5A1 (steroid 5 alpha-reductase 1)
- STK40 (serine/threonine kinase 40)
- TBL2 (transducin beta like 2)
- TLCD2 (TLC domain containing 2)
- TMEM151A (transmembrane protein 151A)
- TMEM178B (transmembrane protein 178B)
- TMEM218 (transmembrane protein 218)
- ZBTB34 (zinc finger and BTB domain containing 34)

Weak evidence from HITS-CLIP, PMID 23313552 (7):
- AGAP1 (ArfGAP with GTPase domain, ankyrin repeat and PH domain 1)
- ENTREP3 (endosomal transmembrane epsin interactor 3)
- LGSN (lengsin, lens protein with glutamine synthetase domain)
- METTL8 (methyltransferase 8, tRNA N3-cytidine)
- PGM2L1 (phosphoglucomutase 2 like 1)
- SAMD8 (sterile alpha motif domain containing 8)
- TIMM10 (translocase of inner mitochondrial membrane 10)

Weak evidence from HITS-CLIP, PMID 23824327 (185):
UST, PTAFR, GAN, PALM2AKAP2, RAX, HMGCS1, PRPSAP1, DIS3L, APOL6, CAV1, HOXA13, ZMIZ2, PAX1, DIO2, TMEM132C, SYNGR1, PIP4K2B, PHF21B, PEX26, BCAS2, RAB13, LINC00598, MTSS1, ANO7, SPANXN1,
ZBTB16, CNNM3, DAZAP2, LMBR1L, RHOB, VSIG2, HMGB1, SLC38A5, KIAA1958, ALDH1A2, DUSP10, TM4SF20, FAAP24, S1PR1, KCNJ11, NLRP9, CILP2, RAPGEF1, IKBKE-AS1, LRRC3C, KRT32, AR, SORD, SRSF7, NIPA1,
SMARCE1, GTPBP10, RRP36, PRX, ABLIM1, SIT1, TMEM109, GPR45, ZNF785, CYP2B6, FBXO42, KLHL27, ERN1, PRRG4, THEM4, PALD1, LRIG1, CATSPER4, WDR70, RASA4, LRIF1, PRKCA, GRIK3, MYOZ3, TRIM39,
MLXIPL, RBM23, DEPP1, DIP2C, PKNOX2, CCDC9B, ESS2, SLC22A6, PRKAG1, SPIRE2, SPANXN5, ARRDC3, ZNF195, POMGNT1, LRRC47, RUSC2, CCDC107, CREBBP, SHISA6, JPH2, CISD3, IGLON5, VEGFA, ZBTB26, PEA15,
MYO1F, TSPAN1, PSMB5, SMYD1, POLR3G, RNF115, STC1, CACNB2, FBXL18, MAFK, CTIF, TMEM45B, ZNF99, SPIB, SIAH3, ATP6AP1L, CACNG8, RBM33, TENM3, ZNF689, ZNF831, CCR5, ST3GAL2, IL10RB, ARID3A,
PANK3, BHLHE22, SMCR8, ICOSLG, ARHGAP35, NPTXR, SERPINH1, BDP1, NFAM1, AKR1D1, A1CF, PARVA, KANSL1, FOXK2, CEP104, LEFTY2, KLK2, SYAP1, CYP27C1, NAV1, COL19A1, ATP2B3, SLIT1, SLC12A5, ZCCHC8,
WDR31, NKD1, NBPF3, SNW1, FAM20B, LAT2, STXBP5L, SLC4A1, XIAP, TP53, MTFR1L, TASOR, A4GALT, RAB11FIP1, TPGS1, ZBTB20, XTBD1, SLC7A11, GLO1, ZSCAN16, C6, MICALL1, EIF2B2, IQSEC1, ZNF207,
PPP5D1P, TLX1, MRPS27, GPC4, TIPE1, GRID1, WNT9B, PHF1, GPC5, EXOSC10

Weak evidence from HITS-CLIP, PMID 27418678 (2):
- PRRT2 (proline rich transmembrane protein 2)
- RTTN (rotatin)

Weak evidence from HITS-CLIP, PMID 28735896 (2):
- NKX6-3 (NK6 homeobox 3)
- TMCC2 (transmembrane and coiled-coil domain family 2)

Weak evidence from PAR-CLIP, PMID 20371350 (4):
- AFF1 (ALF transcription elongation factor 1)
- CHST15 (carbohydrate sulfotransferase 15)
- NRBF2 (nuclear receptor binding factor 2)
- VWA5A (von Willebrand factor A domain containing 5A)

Weak evidence from PAR-CLIP, PMID 21572407 (4):
- ING1 (inhibitor of growth family member 1)
- MAP2K4 (mitogen-activated protein kinase kinase 4)
- STK11IP (serine/threonine kinase 11 interacting protein)
- TCF7L2 (transcription factor 7 like 2)

Weak evidence from PAR-CLIP, PMID 22012620 (9):
- AMOTL1 (angiomotin like 1)
- ANKRD65 (ankyrin repeat domain 65)
- C10orf105 (chromosome 10 open reading frame 105)
- CMSS1 (cms1 ribosomal small subunit homolog)
- CMTM6 (CKLF like MARVEL transmembrane domain containing 6)
- DBN1 (drebrin 1)
- KCNN1 (potassium calcium-activated channel subfamily N member 1)
- NEURL1B (neuralized E3 ubiquitin protein ligase 1B)
- SLC23A1 (solute carrier family 23 member 1)

Weak evidence from PAR-CLIP, PMID 22100165 (1):
UQCC6

Weak evidence from PAR-CLIP, PMID 22291592 (1):
- ZBTB40 (zinc finger and BTB domain containing 40)

Weak evidence from PAR-CLIP, PMID 23446348 (2):
TXNIP, ZNF264

Weak evidence from PAR-CLIP, PMID 23592263 (6):
- AGO2 (argonaute RISC catalytic component 2)
- BCL2L2-PABPN1 (BCL2L2-PABPN1 readthrough)
- FAM13C (family with sequence similarity 13 member C)
- HMOX1 (heme oxygenase 1)
- NKX2-2 (NK2 homeobox 2)
- PABPN1 (poly(A) binding protein nuclear 1)

Weak evidence from PAR-CLIP, PMID 24398324 (1):
- MAT2A (methionine adenosyltransferase 2A)

Weak evidence from PAR-CLIP, PMID 26701625 (4):
XPC, C2CD4C, ALDOA, HDAC7

Weak evidence from PAR-CLIP, PMID 27292025 (4):
- EPHA6 (EPH receptor A6)
- NR3C1 (nuclear receptor subfamily 3 group C member 1)
- JPT2 (Jupiter microtubule associated homolog 2)
- HMGN2 (high mobility group nucleosomal binding domain 2)
